swainsonine biosynthetic gene cluster (FunBGCs FBGC00112)

Organism: Alternaria oxytropis
Core enzymes: NRPS-PKS

Genes, in cluster order
- swnR (AQV04226.1; 305 aa, -): short-chain dehydrogenase/reductase SwnR
- swnN (AQV04227.1; 331 aa, -): short-chain dehydrogenase/reductase SwnN
- swnH1 (AQV04228.1; 306 aa, +): 2OG-Fe(II)-dependent dioxygenase SwnH1
- swnH2 (AQV04229.1; 318 aa, -): 2OG-Fe(II)-dependent dioxygenase SwnH2
- swnK (AQV04230.1; 2504 aa, +): nonribosomal peptide synthetase-polyketide synthase SwnK

References: PMID 28381497, doi:10.1534/g3.117.041384